U2AF1L4: innate immunity interactions
Curated in InnateDB. Organism: Homo sapiens.

- SUZ12 physically associates with U2AF1L4 (physical association). anti bait coimmunoprecipitation, epithelial cell, prostate gland, PMID 24457600